Caption: Synthesis and degradation of L-ascorbic acid: a, L-galactose pathway; b, D-galacturonic acid pathway; c, inositol pathway; d., L-gulose pathway; e, AsA degradation pathway; f, AsA-GSH circulation pathway [–]. DHAR, dehydroascorbate reductase; GSSG, oxidized glutathione; GSH, reduced glutathione; GR, glutathione reductase; NADP, nicotinamide adenine dinucleotide phosphate; NADPH, the reduced form of nicotinamide adenine dinucleotide []
Paper: Three metabolic pathways are responsible for the accumulation and maintenance of high AsA content in kiwifruit (Actinidia eriantha). Guanglian Liao, et al. BMC Genomics. 2021;22:13. PMC7788711, F1
Pathway figure: Synthesis and degradation of L-ascorbic acid: a, L-galactose pathway; b, D-galacturonic acid pathway; c, inositol pathway; d., L-gulose pathway; e, AsA degradation pathway; f, AsA-GSH circulation pathway
